# N1a-N1b:*-C1a:C1b-C1b
KEGG reaction class RC00060 (atom-type changes at the reaction centre, the different atoms and the matched atoms)

Substrate-product pairs
* Glycine / Sarcosine
* L-Lysine / N6-Methyl-L-lysine
* Tyramine / N-Methyltyramine
* L-Noradrenaline / L-Adrenaline
* 4-Aminobutanoate / 4-Methylaminobutyrate
* Cytochrome c L-lysine / Cytochrome c N6-methyl-L-lysine
* Phenylethanolamine / N-Methylphenylethanolamine
* Calmodulin L-lysine / Calmodulin N6-methyl-L-lysine
* Ethanolamine phosphate / N-Methylethanolamine phosphate
* Protein lysine / Protein N6-methyl-L-lysine
* 3-(Aminomethyl)indole / (1H-Indol-3-yl)-N-methylmethanamine
* Tryptamine / N-Methyltryptamine
* N-Desmethyltamoxifen / N,N-Didesmethyltamoxifen
* Demethylcitalopram / Didemethylcitalopram
* tRNA containing 5-[(methylamino)methyl]-2-thiouridylate / tRNA containing 5-(aminomethyl)-2-thiouridine
* Serotonin / N-Methylserotonin
* Putrescine / N-Methylputrescine
* Norbaeocystin / Baeocystin
* Ornithine lipid / N-Methylornithine lipid
* Histone-L-lysine / Histone N6-methyl-L-lysine
* 2-Aminoethylphosphonate / N-Monomethyl-2-aminoethylphosphonate
* Phosphatidylethanolamine / Phosphatidyl-N-methylethanolamine

Reactions
* Sarcosine + 2 Oxidized ferredoxin + H2O <=> Glycine + Formaldehyde + 2 Reduced ferredoxin + 2 H+ (R13029)
* N6-Methyl-L-lysine + H2O + Oxygen <=> L-Lysine + Formaldehyde + Hydrogen peroxide (R00612)
* S-Adenosyl-L-methionine + Glycine <=> S-Adenosyl-L-homocysteine + Sarcosine (R00367)
* S-Adenosyl-L-methionine + Tyramine <=> S-Adenosyl-L-homocysteine + N-Methyltyramine (R02384)
* S-Adenosyl-L-methionine + L-Noradrenaline <=> S-Adenosyl-L-homocysteine + L-Adrenaline (R02533)
* 4-Methylaminobutyrate + Oxygen + H2O <=> 4-Aminobutanoate + Formaldehyde + Hydrogen peroxide (R10102)
* S-Adenosyl-L-methionine + Cytochrome c L-lysine <=> S-Adenosyl-L-homocysteine + Cytochrome c N6-methyl-L-lysine (R04145)
* S-Adenosyl-L-methionine + Phenylethanolamine <=> S-Adenosyl-L-homocysteine + N-Methylphenylethanolamine (R04033)
* S-Adenosyl-L-methionine + Calmodulin L-lysine <=> S-Adenosyl-L-homocysteine + Calmodulin N6-methyl-L-lysine (R04062)
* S-Adenosyl-L-methionine + Ethanolamine phosphate <=> S-Adenosyl-L-homocysteine + N-Methylethanolamine phosphate (R02037)
* Protein lysine + S-Adenosyl-L-methionine <=> Protein N6-methyl-L-lysine + S-Adenosyl-L-homocysteine (R03875)
* S-Adenosyl-L-methionine + 3-(Aminomethyl)indole <=> S-Adenosyl-L-homocysteine + (1H-Indol-3-yl)-N-methylmethanamine (R11698)
* Sarcosine + Tetrahydrofolate + Electron-transferring flavoprotein <=> Glycine + 5,10-Methylenetetrahydrofolate + Reduced electron-transferring flavoprotein (R00611)
* S-Adenosyl-L-methionine + Tryptamine <=> S-Adenosyl-L-homocysteine + N-Methyltryptamine (R02174)
* N-Desmethyltamoxifen <=> N,N-Didesmethyltamoxifen (R08272)
* Protein N6-methyl-L-lysine + 2-Oxoglutarate + Oxygen <=> Protein lysine + Succinate + Formaldehyde + CO2 (R09511)
* Demethylcitalopram <=> Didemethylcitalopram (R08345)
* Sarcosine + Tetrahydrofolate + Oxygen <=> Glycine + 5,10-Methylenetetrahydrofolate + Hydrogen peroxide (R12967)
* S-Adenosyl-L-methionine + tRNA containing 5-(aminomethyl)-2-thiouridine <=> S-Adenosyl-L-homocysteine + tRNA containing 5-[(methylamino)methyl]-2-thiouridylate (R00601)
* S-Adenosyl-L-methionine + Serotonin <=> S-Adenosyl-L-homocysteine + N-Methylserotonin (R02910)
* S-Adenosyl-L-methionine + Putrescine <=> S-Adenosyl-L-homocysteine + N-Methylputrescine (R01153)
* S-Adenosyl-L-methionine + Norbaeocystin <=> S-Adenosyl-L-homocysteine + Baeocystin (R11935)
* S-Adenosyl-L-methionine + Ornithine lipid <=> S-Adenosyl-L-homocysteine + N-Methylornithine lipid (R11798)
* S-Adenosyl-L-methionine + Histone-L-lysine <=> S-Adenosyl-L-homocysteine + Histone N6-methyl-L-lysine (R03938)
* 2-Aminoethylphosphonate <=> N-Monomethyl-2-aminoethylphosphonate (R04250)
* Sarcosine + H2O + Oxygen <=> Glycine + Formaldehyde + Hydrogen peroxide (R00610)
* S-Adenosyl-L-methionine + Phosphatidylethanolamine <=> S-Adenosyl-L-homocysteine + Phosphatidyl-N-methylethanolamine (R02056)
* Protein N6-methyl-L-lysine + Acceptor + H2O <=> Protein lysine + Formaldehyde + Reduced acceptor (R12464)

Pathways
* Glycine, serine and threonine metabolism (rn00260)
* Lysine degradation (rn00310)
* Tyrosine metabolism (rn00350)
* Tryptophan metabolism (rn00380)
* Phosphonate and phosphinate metabolism (rn00440)
* Glycerophospholipid metabolism (rn00564)
* One carbon pool by folate (rn00670)
* Nicotinate and nicotinamide metabolism (rn00760)
* Indole alkaloid biosynthesis (rn00901)
* Isoquinoline alkaloid biosynthesis (rn00950)
* Tropane, piperidine and pyridine alkaloid biosynthesis (rn00960)
* Drug metabolism - cytochrome P450 (rn00982)
* Biosynthesis of various plant secondary metabolites (rn00999)
* Metabolic pathways (rn01100)
* Biosynthesis of secondary metabolites (rn01110)
* Microbial metabolism in diverse environments (rn01120)

Orthologs
* sarcosine oxidase [EC:1.5.3.1] (K00301)
* sarcosine oxidase, subunit alpha [EC:1.5.3.24 1.5.3.1] (K00302)
* sarcosine oxidase, subunit beta [EC:1.5.3.24 1.5.3.1] (K00303)
* sarcosine oxidase, subunit delta [EC:1.5.3.24 1.5.3.1] (K00304)
* sarcosine oxidase, subunit gamma [EC:1.5.3.24 1.5.3.1] (K00305)
* sarcosine oxidase / L-pipecolate oxidase [EC:1.5.3.1 1.5.3.7] (K00306)
* sarcosine dehydrogenase [EC:1.5.8.3] (K00314)
* phosphatidylethanolamine/phosphatidyl-N-methylethanolamine N-methyltransferase [EC:2.1.1.17 2.1.1.71] (K00551)
* glycine N-methyltransferase [EC:2.1.1.20] (K00552)
* phenylethanolamine N-methyltransferase [EC:2.1.1.28] (K00553)
* methyltransferase [EC:2.1.1.49 2.1.1.96] (K00562)
* phosphatidylethanolamine/phosphatidyl-N-methylethanolamine N-methyltransferase [EC:2.1.1.17 2.1.1.71] (K00570)
* [histone H3]-lysine9 N-methyltransferase (ecotropic virus integration site 1 protein) [EC:2.1.1.367] (K04462)
* putrescine N-methyltransferase [EC:2.1.1.53] (K05353)
* phosphoethanolamine N-methyltransferase [EC:2.1.1.103] (K05929)
* [histone H3]-lysine4 N-trimethyltransferase ASH1L [EC:2.1.1.354] (K06101)
* [histone H3]-lysine4 N-trimethyltransferase MLL1 [EC:2.1.1.354] (K09186)
* [histone H3]-lysine4 N-trimethyltransferase MLL2 [EC:2.1.1.354] (K09187)
* [histone H3]-lysine4 N-trimethyltransferase MLL3 [EC:2.1.1.354] (K09188)
* [histone H3]-lysine4 N-trimethyltransferase MLL5 [EC:2.1.1.354] (K09189)
* [histone H3]-lysine9 N-trimethyltransferase SUV39H [EC:2.1.1.355] (K11419)
* [histone H3]-lysine9 N-trimethyltransferase EHMT [EC:2.1.1.355] (K11420)
* [histone H3]-lysine4 N-trimethyltransferase SETD1 [EC:2.1.1.354] (K11422)
* [histone H3]-lysine36 N-trimethyltransferase [EC:2.1.1.359] (K11423)
* [histone H3]-lysine36 N-dimethyltransferase NSD2 [EC:2.1.1.357] (K11424)
* [histone H3]-lysine4 N-dimethyltransferase / [histone H3]-lysine27 N-dimethyltransferase [EC:2.1.1.370 2.1.1.371] (K11425)
* [histone H3]-lysine4/36 N-trimethyltransferase SMYD [EC:2.1.1.354 2.1.1.357] (K11426)
* [histone H3]-lysine79 N-trimethyltransferase [EC:2.1.1.360] (K11427)
* [histone H4]-lysine20 N-methyltransferase SETD8 [EC:2.1.1.361] (K11428)
* [histone H3]-lysine27 N-trimethyltransferase EZH2 [EC:2.1.1.356] (K11430)
* [histone H3]-lysine4 N-methyltransferase [EC:2.1.1.364] (K11431)
* [histone H3]-lysine9 N-trimethyltransferase PRDM2 [EC:2.1.1.355] (K11432)
* [histone H3]-lysine36 N-dimethyltransferase SETMAR [EC:2.1.1.357] (K11433)
* [histone H3]-lysine4 N-trimethyltransferase MLL4 [EC:2.1.1.354] (K14959)
* tRNA 5-methylaminomethyl-2-thiouridine biosynthesis bifunctional protein [EC:2.1.1.61 1.5.-.-] (K15461)
* [histone H3]-lysine36 N-dimethyltransferase NSD1 [EC:2.1.1.357] (K15588)
* phosphatidylethanolamine N-methyltransferase [EC:2.1.1.17] (K16369)
* [histone H3]-lysine27 N-trimethyltransferase EZH1 [EC:2.1.1.356] (K17451)
* cytochrome P450 family 3 subfamily A4 [EC:1.14.13.32 1.14.14.55 1.14.14.56 1.14.14.57 1.14.14.73 1.14.14.-] (K17689)
* cytochrome P450 family 2 subfamily D6 [EC:1.14.14.1] (K17712)
* [histone H3]-lysine9 N-trimethyltransferase SETDB2 [EC:2.1.1.355] (K18494)
* [cytochrome c]-lysine N-methyltransferase [EC:2.1.1.59] (K18804)
* calmodulin-lysine N-methyltransferase [EC:2.1.1.60] (K18826)
* 4-methylaminobutanoate oxidase (formaldehyde-forming) [EC:1.5.3.19] (K19191)
* [histone H4]-lysine20 N-methyltransferase PRDM6 [EC:2.1.1.361] (K20795)
* [histone H3]-lysine4 N-trimethyltransferase PRDM7/9 [EC:2.1.1.354] (K20796)
* N,N-dimethylglycine/sarcosine dehydrogenase [EC:1.5.7.3] (K21833)
* N,N-dimethylglycine/sarcosine dehydrogenase ferredoxin subunit (K21834)
* 3-aminomethylindole N-methyltransferase [EC:2.1.1.340] (K21937)
* ornithine lipid N-methyltransferase [EC:2.1.1.344] (K22309)
* [histone H3]-lysine9 N-methyltransferase [EC:2.1.1.367] (K22410)
* psilocybin synthase [EC:2.1.1.345] (K22436)
* [histone H3]-lysine4 N-trimethyltransferase ATXR3 [EC:2.1.1.354] (K22748)
* [histone H3]-lysine36 N-trimethyltransferase [EC:2.1.1.359] (K23700)
* [histone H3]-lysine9 N-dimethyltransferase [EC:2.1.1.368] (K24405)
* [histone H3]-lysine27 N-methyltransferase [EC:2.1.1.369] (K24406)
* [histone H4]-lysine20 N-trimethyltransferase [EC:2.1.1.372] (K24407)
* N,N-dimethylglycine/sarcosine catabolism electron transfer flavoprotein subunit alpha (K25960)
* N,N-dimethylglycine/sarcosine catabolism electron transfer flavoprotein subunit beta (K25961)
* tyramine/mescaline N-methyltransferase [EC:2.1.1.27 2.1.1.-] (K29213)
